A glycan

## Properties
* Mass: 1467.3 (Cer)
* Composition: (Gal)5 (GalNAc)1 (Glc)1 (Neu5Ac)1 (Cer)1
* Class: Glycolipid; Sphingolipid

This glycan is IV3(Gala1-3Galb1-3Gal)a-Gg4-Cer.
KEGG glycan G02744
Also called: (Gal)5 (GalNAc)1 (Glc)1 (Neu5Ac)1 (Cer)1

## Cross-references
* CCSD
* GlycomeDB:
* JCGGDB:
